Nedd4 (MGI:MGI:97297)
Organism: Mus musculus
Type: Gene Ontology causal activity model

Annotated activities:
- Nedd4 acts causally upstream of or within negative regulation of transcription by RNA polymerase II (input Thbs1) [mutant phenotype: PMID 20026598]
- Nedd4 acts causally upstream of or within neuromuscular junction development [mutant phenotype: PMID 19345204]
- Nedd4 acts causally upstream of or within protein monoubiquitination [direct assay: PMID 21920314]
- Nedd4 acts causally upstream of or within endocardial cushion development (results in development of endocardial cushion) [mutant phenotype: PMID 20026598]
- Nedd4 acts causally upstream of or within T cell activation [mutant phenotype: PMID 18931680]
- Nedd4 acts causally upstream of or within ubiquitin-dependent protein catabolic process (occurs in T cell; input Cblb) [mutant phenotype: PMID 18931680]
- Nedd4 acts causally upstream of or within regulation of synapse organization [mutant phenotype: PMID 19345204]
- Nedd4 acts causally upstream of or within blood vessel morphogenesis [mutant phenotype: PMID 20026598]
- Nedd4 acts causally upstream of or within adaptive immune response [mutant phenotype: PMID 18931680]
- Nedd4 acts causally upstream of or within protein ubiquitination [sequence orthology: PMID 26280536]
- Nedd4 acts causally upstream of or within negative regulation of sodium ion transport [direct assay: PMID 10212229]
- Nedd4 acts causally upstream of or within outflow tract morphogenesis [mutant phenotype: PMID 20026598]
- Nedd4 acts causally upstream of or within positive regulation of protein catabolic process [direct assay: PMID 11748237]
- Nedd4 has proline-rich region binding; input Wbp1 [physical interaction: PMID 9305852]
- Nedd4 has proline-rich region binding; input Ndfip1 [physical interaction: PMID 11748237]
- Nedd4 has proline-rich region binding [physical interaction: PMID 9305852]
- Nedd4 has protein binding; input Dlg3 [physical interaction: PMID 21920314]
- Nedd4 has protein binding; input Grk2 [physical interaction: PMID 17544362]
- Nedd4 has protein binding; input N4bp2 [physical interaction: PMID 11717310]
- Nedd4 has protein binding; input Ndfip1 [physical interaction: PMID 11042109]
- Nedd4 has protein binding; input Scnn1b [physical interaction: PMID 17544362]
- Nedd4 has protein binding; input Bean1 [physical interaction: PMID 11042109]
- Nedd4 has protein binding; input N4bp3 [physical interaction: PMID 11717310]
- Nedd4 has protein binding; input N4bp1 [physical interaction: PMID 11717310]
- Nedd4 has protein binding; input Kif26b [physical interaction: PMID 22768111]
- Nedd4 has sodium channel inhibitor activity; occurs in duct epithelial cell [direct assay: PMID 10212229]
- Nedd4 has ubiquitin protein ligase activity; input N4bp2 [direct assay: PMID 11717310]
- Nedd4 has ubiquitin protein ligase activity [direct assay: PMID 9182527]
- Nedd4 has ubiquitin protein ligase activity; input N4bp1 [direct assay: PMID 11717310]
Other statements:
- Nedd4 (located in cytoplasm (part of T-helper 1 cell)) [direct assay: PMID 14973438]
- Nedd4 (located in cytosol) [direct assay: PMID 19794060]
- Nedd4 (located in membrane (part of T-helper 1 cell)) [direct assay: PMID 14973438]
- Nedd4 (part of ubiquitin ligase complex) [physical interaction: PMID 11042109]